MNXR195308: palmitoyl-CoA hydrolase

Reaction: 2-Hydroxybenzoyl-CoA + H2O = CoA + salicylate
Not balanced or not checked.
Compounds:
- 2-Hydroxybenzoyl-CoA (MNXM1099746; sabiorkM:30238)
- H2O (WATER; mnx:WATER), H2O, charge 0, SMILES [H]O[H]
- CoA (MNXM727276; chebi:57287), C21H32N7O16P3S, charge -4, SMILES CC(C)(COP(=O)([O-])OP(=O)([O-])OC[C@H]1O[C@@H](N2C=NC3=C2N=CN=C3N)[C@H](O)[C@@H]1OP(=O)([O-])[O-])[C@@H](O)C(=O)NCCC(=O)NCCS
- salicylate (MNXM730078; chebi:30762), C7H5O3, charge -1, SMILES O=C([O-])C1=C(O)C=CC=C1
EC numbers: 3.1.2.2 (palmitoyl-CoA hydrolase)

The same reaction in each source database:
- SABIO-RK 15948: H2O + 2-Hydroxybenzoyl-CoA = Coenzyme A + Salicylate
